superpathway of Allium flavor precursors (MetaCyc pathway)

27 reactions in ModelSEED biochemistry, ordered through shared intermediates.

1. 4 prop-2-enethial <=> 2-vinyl-[4H]-1,3-dithin + 3-vinyl-[4H]-1,2-dithin
  RXN-8902.c, rxn25222
2. L-Cysteine + Bimethyl => 2 H+ + 3-(Ethylthio)alanine
  RXN-8919.c, rxn25232
3. H2O + O2 + 3-(Ethylthio)alanine <=> H2O2 + 3-(ethylsulfinyl)-L-alanine
  RXN-8915.c, rxn25229
4. H2O + 3-(ethylsulfinyl)-L-alanine <=> NH3 + Pyruvate + ethylsulfenate
  RXN-8916.c, rxn25230; EC 4.4.1.4
5. 2 ethylsulfenate => H2O + diethyl thiosulfinate
  unnamed reaction, rxn46282
6. 2 prop-2-enethial <=> 2-vinyl-[4H]-1,3-dithin
  unnamed reaction, rxn41302
7. H2O + gamma-glutamyl cysteine peptide <=> L-Glutamate + S-trans-1-propenyl-L-cysteine
  unnamed reaction, rxn41440; EC 3.4.11.7; dG'0 -3.5 +/- 0.7 kcal/mol (eQuilibrator)
8. H2O + O2 + S-trans-1-propenyl-L-cysteine <=> H2O2 + PRENSCO
  unnamed reaction, rxn47613
9. H2O + PRENSCO <=> NH3 + Pyruvate + 1-propenylsulfenate
  RXN-8909.c, rxn25225; EC 4.4.1.4
10. 1-propenylsulfenate <=> Thiopropanal S-oxide
  RXN-8911.c, rxn25227; EC 5.3.99.M1
11. H2O + GSH + Methacrylyl-CoA => CoA + H+ + 2-(glutathion-S-yl)-2-carboxypropane
  unnamed reaction, rxn42454; dG'0 -13.1 +/- 0.8 kcal/mol (eQuilibrator)
12. H+ + Acceptor + 2-(glutathion-S-yl)-2-carboxypropane <=> CO2 + Donor-H2 + 2-(glutathion-S-yl)-propene
  unnamed reaction, rxn43058
13. H2O + 2-(glutathion-S-yl)-propene <=> Glycine + gamma-L-glutamyl-[(S)-allyl]-L-cysteine
  unnamed reaction, rxn44962; dG'0 -2.5 +/- 0.6 kcal/mol (eQuilibrator)
14. H2O + gamma-L-glutamyl-[(S)-allyl]-L-cysteine <=> L-Glutamate + S-Allyl-L-cysteine
  unnamed reaction, rxn44425; dG'0 -3.5 +/- 0.7 kcal/mol (eQuilibrator)
15. H2O + O2 + S-Allyl-L-cysteine <=> H2O2 + Alliin
  RXN-8905.c, rxn25223; EC 1.1.3.-, 1.8.3.-
16. Alliin <=> Dehydroalanine + allylsulfenate
  RXN-8898.c, rxn25219; EC 4.4.1.4
17. H2O + Dehydroalanine => NH3 + Pyruvate
  2-Aminoacrylate aminohydrolase, rxn14245; EC 4.3.1.17
18. O-Acetyl-L-serine + ethanethiol => Acetate + H+ + 3-(Ethylthio)alanine
  unnamed reaction, rxn43196
19. Formate + gamma-glutamyl cysteine peptide => gamma-L-glutamyl-(S)-2-carboxypropyl-L-cysteine
  unnamed reaction, rxn46117; dG'0 -13.8 +/- 0.5 kcal/mol (eQuilibrator)
20. H2O + 2-(glutathion-S-yl)-2-carboxypropane <=> Glycine + gamma-L-glutamyl-(S)-2-carboxypropyl-L-cysteine
  unnamed reaction, rxn47756; dG'0 -2.5 +/- 0.6 kcal/mol (eQuilibrator)
21. 2 prop-2-enethial => 3-vinyl-[4H]-1,2-dithin
  unnamed reaction, rxn48408
22. 2 allylsulfenate => H2O + Allicin
  RXN-8900.c, rxn25220
23. allylsulfenate + prop-2-enethial => Allicin
  RXN-8901.c, rxn25221
24. H2O + O2 + S-Allyl-L-cysteine <=> H2O2 + PRENSCO
  RXN-8910.c, rxn25226; EC 1.1.3.-
25. PRENSCO <=> Dehydroalanine + 1-propenylsulfenate
  unnamed reaction, rxn47872
26. 2 1-propenylsulfenate => H2O + thiosulfinate
  RXN-8912.c, rxn25228
27. 3-(ethylsulfinyl)-L-alanine <=> Dehydroalanine + ethylsulfenate
  unnamed reaction, rxn42541

Classes: Sulfur-Containing Secondary Compound Biosynthesis; Secondary Metabolite Biosynthesis

Contains: alliin metabolism; ethiin metabolism; propanethial S-oxide biosynthesis